Pathway figure: Pim kinase targets and their roles in inflammation and cancer
Paper: Inflammation and Survival Pathways: Chronic Lymphocytic Leukemia as a Model System. Lisa S. Chen, et al. Biochem Pharmacol. ;80(12):1936-1945. PMC3749885, Figure 2
Possible Homo sapiens genes, matched automatically to the figure's text: BAD, SOCS1, CDC25A, ELF4, CDC25C, SOCS3

Caption: Pim kinase targets and their roles in inflammation and cancer. Pim kinases phosphorylate a number of substrates such as histone H3 and c-Myc, which activate Myc-driven transcription. Apoptotic protein targets of Pim kinases include pro-apoptotic Bad protein, and Bad phosphorylation allows binding with scaffold protein 14-3-3 and the inhibition of apoptosis. In the inflammatory response, Pim phosphorylation of various targets results in stabilization of SOCS proteins, which leads to cytokine pathway signaling. Cell cycle (p21, p27, cdc25a and cdc25c) protein phosphorylation removes cell cycle checkpoints and induces proliferation. Cap-dependent protein translation is increased by phosphorylation of 4E-BP1, a Pim kinase target. Collectively, phosphorylation of these Pim kinase targets results in increased transcription, protein synthesis, inflammatory response, cell survival and proliferation.
